A drug

[Properties]
Formula: C215H358N72O66S
Exact mass: 5036.6591
Mol weight: 5039.66

[Efficacy]
Diagnostic (pituitary function determination), Growth hormone releasing hormone receptor agonist

[Targets]
GHRHR

[Pathways of the targets]
Neuroactive ligand-receptor interaction (hsa04080)

Name of this drug: Somatorelin (INN)
KEGG drug D08523

[Classification]
Anatomical Therapeutic Chemical (ATC) classification > V VARIOUS > V04 DIAGNOSTIC AGENTS > V04C OTHER DIAGNOSTIC AGENTS > V04CD Tests for pituitary function > V04CD05 Somatorelin
Target-based classification of drugs > G Protein-coupled receptors > Secretin receptor family > Growth hormone-releasing hormone > GHRHR

[Comment]
ATC code: V04CD05
Chemical structure group: DG01168

[Cross-references]
CAS: 83930-13-6
PubChem: 96025208
NIKKAJI: J2.207.762G
